MNXR184105: reaction in the MetaNetX namespace

Reaction: decanoate (MNXM1043) + Reduced flavin (MNXM728242) + O2 (MNXM735438) = 10-hydroxydecanoate (MNXM3785) + Flavin (MNXM729101) + H2O (WATER)
Not balanced or not checked.
Compounds:
- decanoate (MNXM1043; chebi:27689), C10H19O2, charge -1, SMILES CCCCCCCCCC(=O)[O-]
- Reduced flavin (MNXM728242; seedM:cpd21035), C12H11N4O2*, charge 0, SMILES [*]N1C2=CC(C)=C(C)C=C2NC2C(=O)NC(=O)N=C21
- O2 (MNXM735438; chebi:15379), O2, charge 0, SMILES O=O
- 10-hydroxydecanoate (MNXM3785; chebi:11305), C10H19O3, charge -1, SMILES O=C([O-])CCCCCCCCCO
- Flavin (MNXM729101; seedM:cpd11630), C12H9N4O2*, charge 0, SMILES [*]N1C2=CC(C)=C(C)C=C2N=C2C(=O)NC(=O)N=C21
- H2O (WATER; mnx:WATER), H2O, charge 0, SMILES [H]O[H]
EC numbers: 1.14.14.M34

The same reaction in each source database:
- ModelSEED rxn41541: O2 + Decanoate + Reduced flavin = H2O + H+ + 10-Hydroxydecanoate + Flavin
